Organism: Homo sapiens

Steps in order:

Reaction 1: Transcription
Template: SOCS3 (IMR_0100839) (DNA) [chromatin]
Product: mRNA (SOCS3) (IGS_0000040) [nucleoplasm]
Regulated by: STAT dimer_Yp [chromatin]
Where:
  STAT dimer_Yp = complex of STAT_Yp {phosphorylated}, STAT_Yp {phosphorylated}
  STAT_Yp: any of STAT1, STAT2, STAT3, STAT4, STAT5B, STAT5A, STAT6
Evidence (PubMed): 14607831
Followed by: step 2

Reaction 2: Translocation
mRNA (SOCS3) (IGS_0000040) [nucleoplasm] → mRNA (SOCS3) (IGS_0000040) [cytoplasm]
Evidence (PubMed): 14607831
Followed by: step 3

Reaction 3: Translation
Template: mRNA (SOCS3) (IGS_0000040) [cytoplasm]
Product: SOCS3 [plasma membrane (extrinsic to internal side of plasma membrane)]
Where:
  SOCS3: any of SOCS3
Evidence (PubMed): 14607831

Genes (10): IGS_0000040, IMR_0100839, SOCS3, STAT1, STAT2, STAT3, STAT4, STAT5A, STAT5B, STAT6

These steps make up the pathway: Gene expression of SOCS3 by STAT dimer ( JAK-STAT pathway and regulation pathway Diagram )
INOH (Pathway Commons 12) IEV_0002224

Evidence (PubMed): 14607831